Akt-protein phosphatase signaling pathway involved in regulating GSK3B phosphorylation
Novel Non-phosphorylated Serine 9/21 GSK3β/α Antibodies: Expanding the Tools for Studying GSK3 Regulation. Tessa Grabinski, et al. Front Mol Neurosci. 2016;9:123. PMC5112268, FIGURE 10

The Akt-protein phosphatase signaling pathway involved in regulating GSK3β phosphorylation. Active Akt (i.e., phosphorylated) inactivates GSK3β by phosphorylation at S9. Protein phosphatases can modulate GSK3β phosphorylation at S9 via two routes. (1) Protein phosphatases inactivate Akt by dephosphorylation, and (2) protein phosphatases activate GSK3β by directly dephosphorylating S9. Inhibition of Akt (with inhibitors such as AZD-5363) increases non-phosphorylated GSK3β by suppressing Akt-mediated phosphorylation of GSK3β. Inhibition of protein phosphatases (with inhibitors such as calyculin A) causes a decrease in non-phosphorylated GSK3β through the Akt pathway by increasing active Akt (the grayed portion of the Akt cycle). Protein phosphatase inhibition also leads to decreased non-phosphorylated GSK3β independent of Akt by directly dephosphorylating S9 in GSK3β. If an Akt inhibitor is applied followed by a protein phosphatase inhibitor the Akt-independent pathway can be evaluated.
